Pathway figure: Downregulation of PPARA mediates FABP1 expression, contributing to IgA nephropathy by stimulating ferroptosis in human mesangial cells
Paper: Downregulation of PPARα mediates FABP1 expression, contributing to IgA nephropathy by stimulating ferroptosis in human mesangial cells. Jingkui Wu, et al. Int J Biol Sci. 2022;18(14):5438-5458. PMC9461665, F10
Text mining of the figure suggests these Homo sapiens genes: GPX4, IGAN1, PPARA, PPARD, PPARG, FABP2, ACSL4, MKKS, MOCOS

Caption: Schematic diagram showing regulation of ferroptosis by the PPARα signaling pathway in HMCs. Gd-IgA1 stimulates HMCs, leading to downregulated expression of PPARα, which in turn leads to decreased FABP1 expression. Levels of GPX4 and GSH, which participate in ferroptosis inhibition, decrease. ACSL4 promotion of ferroptosis and ROS levels increase, contributing to lipid peroxidation. Ultimately, ferroptosis of HMCs occurs, leading to IgAN.
